MNXR157130: Triacylglycerol nC182d9d12 exchange

Reaction: Triacylglycerol nC182d9d12 (MNXM1094221) [side 1] = Triacylglycerol nC182d9d12 (MNXM1094221) [side 2]
Mass and charge balanced. Transport between compartments.
Compounds:
- Triacylglycerol nC182d9d12 (MNXM1094221; biggM:tag182d9d12)

The same reaction in each source database:
- BiGG EX_tag182d9d12_e (Triacylglycerol nC182d9d12 exchange): Triacylglycerol  nC182d9d12 [model boundary] = Triacylglycerol  nC182d9d12 [extracellular]
